A drug

[Properties]
Formula: C24H26N2O2
Exact mass: 374.1994
Mol weight: 374.47

[Efficacy]
Antihyperparathyroidism, Calcium-sensing receptor agonist

[Targets]
CASR

[Pathways of the targets]
NOD-like receptor signaling pathway (hsa04621)
Parathyroid hormone synthesis, secretion and action (hsa04928)

[Networks]
CaSR-PTH signaling (nt06318)

[Interactions]
Drug interaction

This drug is Evocalcet (JAN/INN).
KEGG drug D11063
Also called: Orkedia (TN)

[Classification]
Anatomical Therapeutic Chemical (ATC) classification > H SYSTEMIC HORMONAL PREPARATIONS, EXCL. SEX HORMONES AND INSULINS > H05 CALCIUM HOMEOSTASIS > H05B ANTI-PARATHYROID AGENTS > H05BX Other anti-parathyroid agents > H05BX06 Evocalcet
Therapeutic category of drugs in Japan > 3  Agents affecting metabolism > 39  Other agents affecting metabolism > 399  Miscellaneous > 3999  Others
Target-based classification of drugs > G Protein-coupled receptors > Metabotropic glutamate receptor family > Calcium-sensing > CASR
New drug approvals in Japan [br08318.html] > Drugs with new active ingredients
New drug approvals in the USA, Europe and Japan [br08328.html] > Approval dates by FDA, EMA and PMDA

[Comment]
Therapeutic category: 3999
ATC code: H05BX06
Product: D11063<JP>

[Cross-references]
CAS: 870964-67-3
PubChem: 363669775
PDB-CCD: H43[PDBj]
